sodium arsenite (part 22 of 66)
Homo sapiens, Comparative Toxicogenomics Database, MeSH C017947

- [[sodium arsenite results in increased abundance of Arsenic] co-treated with [manganese chloride results in increased abundance of Manganese]] results in decreased expression of FNIP2 mRNA (PMID 39836092)
- [sodium arsenite results in increased abundance of Arsenic] which results in decreased expression of FNIP2 mRNA (PMID 39836092)
- [[sodium arsenite results in increased abundance of Arsenic] co-treated with [manganese chloride results in increased abundance of Manganese]] results in increased expression of FNTA mRNA (PMID 39836092)
- 2-(4-nitrophenyl)-4-(4-fluorophenyl)-5-(4-pyridinyl)-1H-imidazole promotes the reaction [sodium arsenite results in increased expression of FOS mRNA] (PMID 12547826)
- 4-(4-fluorophenyl)-2-(4-hydroxyphenyl)-5-(4-pyridyl)imidazole promotes the reaction [sodium arsenite results in increased expression of FOS mRNA] (PMID 12547826)
- Acetylcysteine inhibits the reaction [sodium arsenite results in increased expression of FOS protein] (PMID 20654705)
- p38alpha inhibitor CMPD1 promotes the reaction [sodium arsenite results in increased expression of FOS mRNA] (PMID 12547826)
- SB 203580 promotes the reaction [sodium arsenite results in increased expression of FOS mRNA] (PMID 12547826)
- sodium arsenite affects the reaction [FOS protein binds to IVL promoter] (PMID 20006635)
- [sodium arsenite co-treated with monomethylarsonic acid co-treated with Cacodylic Acid] affects the expression of FOS mRNA (PMID 23192986)
- [sodium arsenite results in increased abundance of arsenite] which results in decreased expression of FOS mRNA (PMID 32076005)
- sodium arsenite results in increased activity of [JUN protein binds to FOS protein] (PMID 10910055)
- U 0126 inhibits the reaction [sodium arsenite results in increased expression of FOS mRNA] (PMID 12547826, 22354777)
- sodium arsenite affects the reaction [FOSL1 protein binds to IVL promoter] (PMID 20006635)
- [sodium arsenite co-treated with Cadmium Chloride co-treated with chromic oxide co-treated with chromous chloride co-treated with lead acetate] results in increased expression of FOSL1 mRNA (PMID 12634122)
- [[sodium arsenite results in increased abundance of Arsenic] co-treated with [manganese chloride results in increased abundance of Manganese]] results in increased expression of FOSL1 mRNA (PMID 39836092)
- [sodium arsenite results in increased abundance of Arsenic] which results in increased expression of FOSL1 mRNA (PMID 39836092)
- sodium arsenite results in increased phosphorylation of and results in increased activity of FOSL1 protein (PMID 12475910)
- GATA3 protein inhibits the reaction [sodium arsenite results in increased expression of FOXA1 mRNA] (PMID 37269932)
- [sodium arsenite co-treated with monoisoamyl-2,3-dimercaptosuccinate] results in decreased expression of FOXA2 mRNA (PMID 19615344)
- [[sodium arsenite results in increased abundance of Arsenic] co-treated with [manganese chloride results in increased abundance of Manganese]] results in increased expression of FOXB1 mRNA (PMID 39836092)
- [sodium arsenite results in increased abundance of Arsenic] which results in increased expression of FOXB1 mRNA (PMID 39836092)
- [[sodium arsenite results in increased abundance of Arsenic] co-treated with [manganese chloride results in increased abundance of Manganese]] results in increased expression of FOXC1 mRNA (PMID 39836092)
- [[sodium arsenite results in increased abundance of Arsenic] co-treated with [manganese chloride results in increased abundance of Manganese]] results in increased expression of FOXD1 mRNA (PMID 39836092)
- [sodium arsenite results in increased abundance of Arsenic] which results in increased expression of FOXD1 mRNA (PMID 39836092)
- [[sodium arsenite results in increased abundance of Arsenic] co-treated with [manganese chloride results in increased abundance of Manganese]] results in increased expression of FOXF2 mRNA (PMID 39836092)
- [sodium arsenite results in increased abundance of Arsenic] which results in increased expression of FOXF2 mRNA (PMID 39836092)
- [sodium arsenite results in increased abundance of Arsenic] which results in increased expression of FOXJ3 mRNA (PMID 39836092)
- [[sodium arsenite results in increased abundance of Arsenic] co-treated with [manganese chloride results in increased abundance of Manganese]] results in decreased expression of FOXM1 mRNA (PMID 39836092)
- [sodium arsenite results in increased abundance of Arsenic] which results in decreased expression of FOXM1 mRNA (PMID 39836092)
- [sodium arsenite results in increased abundance of Arsenic] which results in increased expression of FOXN3 mRNA (PMID 39836092)
- [sodium arsenite co-treated with tetrandrine] affects the expression of and affects the phosphorylation of FOXO3 protein (PMID 30123091)
- [sodium arsenite co-treated with tetrandrine] results in increased expression of FOXO3 protein (PMID 30123091)
- Decitabine inhibits the reaction [sodium arsenite results in decreased expression of FOXP3 protein] (PMID 32905139)
- Decitabine inhibits the reaction [sodium arsenite results in increased methylation of FOXP3 promoter] (PMID 32905139)
- [sodium arsenite results in increased abundance of arsenite] which results in decreased expression of FOXQ1 mRNA (PMID 32076005)
- sodium arsenite results in decreased expression of and affects the splicing of FRMD3 mRNA (PMID 25879800)
- [sodium arsenite results in increased abundance of Arsenic] which results in increased expression of FSAF1 mRNA (PMID 39836092)
- [[sodium arsenite results in increased abundance of Arsenic] co-treated with [manganese chloride results in increased abundance of Manganese]] results in increased expression of FSD1 mRNA (PMID 39836092)
- [sodium arsenite results in increased abundance of Arsenic] which results in decreased expression of FST mRNA (PMID 39836092)
- ferrostatin-1 inhibits the reaction [[sodium arsenite results in increased abundance of Arsenic] which results in increased expression of FTH1 protein] (PMID 37879473)
- NFE2L2 mutant form inhibits the reaction [sodium arsenite results in increased expression of FTH1 mRNA] (PMID 23699174)
- periodate-oxidized adenosine inhibits the reaction [sodium arsenite results in increased expression of FTH1 mRNA] (PMID 23699174)
- PRMT1 mutant form promotes the reaction [sodium arsenite results in increased expression of FTH1 mRNA] (PMID 23699174)
- salvianolic acid A inhibits the reaction [[sodium arsenite results in increased abundance of Arsenic] which results in increased expression of FTH1 protein] (PMID 37879473)
- [[sodium arsenite results in increased abundance of Arsenic] co-treated with [manganese chloride results in increased abundance of Manganese]] results in increased expression of FTH1 mRNA (PMID 39836092)
- [sodium arsenite results in increased abundance of Arsenic] which results in increased expression of FTH1 mRNA (PMID 39836092)
- [sodium arsenite results in increased abundance of Arsenic] which results in increased expression of FTH1 protein (PMID 37879473)
- [sodium arsenite results in increased abundance of arsenite] which results in increased expression of FTH1 mRNA (PMID 32076005)
- NFE2L2 mutant form inhibits the reaction [sodium arsenite results in increased expression of FTL mRNA] (PMID 23699174)
- PRMT1 mutant form inhibits the reaction [sodium arsenite results in increased expression of FTL mRNA] (PMID 23699174)
- PRMT1 mutant form inhibits the reaction [sodium arsenite results in increased expression of FTL protein] (PMID 23699174)
- [[sodium arsenite results in increased abundance of Arsenic] co-treated with [manganese chloride results in increased abundance of Manganese]] results in increased expression of FTL mRNA (PMID 39836092)
- [sodium arsenite results in increased abundance of Arsenic] which results in increased expression of FTL mRNA (PMID 39836092)
- [sodium arsenite results in increased abundance of arsenite] which results in increased expression of FTL mRNA (PMID 32076005, 38630284)
- Acetylcysteine inhibits the reaction [sodium arsenite results in increased expression of FTO mRNA] (PMID 31004932)
- FTO inhibits the reaction [sodium arsenite results in decreased expression of JUN mRNA] (PMID 39265400)
- FTO inhibits the reaction [sodium arsenite results in decreased expression of KLF6 mRNA] (PMID 39265400)
- FTO inhibits the reaction [sodium arsenite results in decreased expression of PPP1R15A mRNA] (PMID 39265400)
- FTO promotes the reaction [sodium arsenite results in increased expression of GCLM protein] (PMID 39265400)
- FTO promotes the reaction [sodium arsenite results in increased expression of HMOX1 protein] (PMID 39265400)
- FTO promotes the reaction [sodium arsenite results in increased phosphorylation of H2AX protein] (PMID 39265400)
- FTO protein affects the reaction [sodium arsenite results in increased methylation of RPS21 mRNA] (PMID 37061066)
- FTO protein affects the reaction [sodium arsenite results in increased methylation of UBA52 3' UTR] (PMID 37061066)
- [sodium arsenite co-treated with FTO] results in increased expression of IFI44 mRNA (PMID 39265400)
- [sodium arsenite co-treated with FTO] results in increased expression of IFI6 mRNA (PMID 39265400)
- [sodium arsenite co-treated with FTO] results in increased expression of IFIT1 mRNA (PMID 39265400)
- [sodium arsenite co-treated with FTO] results in increased expression of IFIT2 mRNA (PMID 39265400)
- [sodium arsenite co-treated with FTO] results in increased expression of IFIT3 mRNA (PMID 39265400)
- [sodium arsenite co-treated with FTO] results in increased expression of IRF7 mRNA (PMID 39265400)
- [sodium arsenite co-treated with FTO] results in increased expression of ISG15 mRNA (PMID 39265400)
- [sodium arsenite co-treated with FTO] results in increased expression of OASL mRNA (PMID 39265400)
- sodium arsenite promotes the reaction [FTO protein binds to PHLPP2 mRNA] (PMID 36444808)
- [sodium arsenite co-treated with Tretinoin] results in decreased expression of FTSJ3 protein (PMID 39571964)
- [[sodium arsenite results in increased abundance of Arsenic] co-treated with [manganese chloride results in increased abundance of Manganese]] results in increased expression of FUBP1 mRNA (PMID 39836092)
- [sodium arsenite results in increased abundance of Arsenic] which results in increased expression of FUBP1 mRNA (PMID 39836092)
- [sodium arsenite results in increased abundance of Arsenic] which results in decreased expression of FUT8 mRNA (PMID 39836092)
- [sodium arsenite co-treated with Tretinoin] results in increased expression of FXN protein (PMID 39571964)
- [sodium arsenite results in increased abundance of Arsenic] which results in increased expression of FXYD5 mRNA (PMID 39836092)
- sodium arsenite promotes the reaction [Ethanol results in increased phosphorylation of FYN protein] (PMID 18182400)
- [sodium arsenite results in increased abundance of Arsenic] which results in decreased expression of FYN mRNA (PMID 39836092)
- TP53 protein affects the reaction [sodium arsenite results in increased expression of FZD2 mRNA] (PMID 16966095)
- [sodium arsenite results in increased abundance of Arsenic] which results in decreased expression of FZD4 mRNA (PMID 39836092)
- [sodium arsenite results in increased abundance of Arsenic] which results in decreased expression of FZD7 mRNA (PMID 39836092)
- [sodium arsenite affects the acetylation of H3-4 protein] which affects the methylation of G0S2 promoter (PMID 18448484)
- protocatechualdehyde inhibits the reaction [sodium arsenite results in decreased activity of G6PD protein] (PMID 29732668)
- [[sodium arsenite results in increased abundance of Arsenic] co-treated with [manganese chloride results in increased abundance of Manganese]] results in increased expression of G6PD mRNA (PMID 39836092)
- [sodium arsenite results in increased abundance of Arsenic] which results in increased expression of G6PD mRNA (PMID 39836092)
- [sodium arsenite co-treated with Tretinoin] results in increased expression of GAA protein (PMID 39571964)
- [sodium arsenite results in increased abundance of Arsenic] which results in decreased expression of GAA mRNA (PMID 39836092)
- [[sodium arsenite results in increased abundance of Arsenic] co-treated with [manganese chloride results in increased abundance of Manganese]] results in decreased expression of GAB1 mRNA (PMID 39836092)
- [sodium arsenite results in increased abundance of Arsenic] which results in decreased expression of GAB1 mRNA (PMID 39836092)
- [[sodium arsenite results in increased abundance of Arsenic] co-treated with [manganese chloride results in increased abundance of Manganese]] results in increased expression of GABARAPL1 mRNA (PMID 39836092)
- [sodium arsenite results in increased abundance of Arsenic] which results in increased expression of GABARAPL1 mRNA (PMID 39836092)
- [sodium arsenite co-treated with lead acetate] results in increased expression of GABARAPL2 mRNA (PMID 38072110)
- [sodium arsenite co-treated with lead acetate] results in increased expression of GABARAPL2 protein (PMID 38072110)
- [[sodium arsenite results in increased abundance of Arsenic] co-treated with [manganese chloride results in increased abundance of Manganese]] results in increased expression of GABARAPL2 mRNA (PMID 39836092)
- [sodium arsenite results in increased abundance of Arsenic] which results in increased expression of GABARAPL2 mRNA (PMID 39836092)
- [sodium arsenite results in increased abundance of Arsenic] which results in increased expression of GABPB1 mRNA (PMID 39836092)
- [[sodium arsenite results in increased abundance of Arsenic] co-treated with [manganese chloride results in increased abundance of Manganese]] results in decreased expression of GABPB2 mRNA (PMID 39836092)
- [[sodium arsenite results in increased abundance of Arsenic] co-treated with [manganese chloride results in increased abundance of Manganese]] results in increased expression of GABRA5 mRNA (PMID 39836092)
- [[sodium arsenite results in increased abundance of Arsenic] co-treated with [manganese chloride results in increased abundance of Manganese]] results in decreased expression of GABRQ mRNA (PMID 39836092)
- [sodium arsenite results in increased abundance of Arsenic] which results in decreased expression of GABRQ mRNA (PMID 39836092)
- [NCL protein mutant form results in decreased sumoylation of and affects the localization of NCL protein] inhibits the reaction [sodium arsenite results in increased expression of GADD45A protein] (PMID 25561743)
- [NCL protein mutant form results in decreased sumoylation of and affects the localization of NCL protein] inhibits the reaction [sodium arsenite results in increased stability of GADD45A mRNA] (PMID 25561743)
- [[sodium arsenite results in increased abundance of Arsenic] co-treated with [manganese chloride results in increased abundance of Manganese]] results in increased expression of GADD45A mRNA (PMID 39836092)
- [sodium arsenite results in increased abundance of Arsenic] which results in increased expression of GADD45A mRNA (PMID 39836092)
- [sodium arsenite co-treated with Tretinoin] results in increased expression of GAL protein (PMID 39571964)
- [[sodium arsenite results in increased abundance of Arsenic] co-treated with [manganese chloride results in increased abundance of Manganese]] results in increased expression of GAL mRNA (PMID 39836092)
- [sodium arsenite results in increased abundance of Arsenic] which results in increased expression of GAL mRNA (PMID 39836092)
- [sodium arsenite results in increased abundance of Arsenic] which results in decreased expression of GALK1 mRNA (PMID 39836092)
- [[sodium arsenite results in increased abundance of Arsenic] co-treated with [manganese chloride results in increased abundance of Manganese]] results in increased expression of GALNT13 mRNA (PMID 39836092)
- [sodium arsenite results in increased abundance of Arsenic] which results in increased expression of GALNT13 mRNA (PMID 39836092)
- [[sodium arsenite results in increased abundance of Arsenic] co-treated with [manganese chloride results in increased abundance of Manganese]] results in decreased expression of GALNT16 mRNA (PMID 39836092)
- [sodium arsenite results in increased abundance of Arsenic] which results in decreased expression of GALNT16 mRNA (PMID 39836092)
- [sodium arsenite results in increased abundance of Arsenic] which results in increased expression of GALNT18 mRNA (PMID 39836092)
- [[sodium arsenite results in increased abundance of Arsenic] co-treated with [manganese chloride results in increased abundance of Manganese]] results in decreased expression of GALNT2 mRNA (PMID 39836092)
- [sodium arsenite results in increased abundance of Arsenic] which results in decreased expression of GALNT2 mRNA (PMID 39836092)
- [[sodium arsenite results in increased abundance of Arsenic] co-treated with [manganese chloride results in increased abundance of Manganese]] results in decreased expression of GALNT7 mRNA (PMID 39836092)
- [sodium arsenite results in increased abundance of Arsenic] which results in decreased expression of GALNT7 mRNA (PMID 39836092)
- [[sodium arsenite results in increased abundance of Arsenic] co-treated with [manganese chloride results in increased abundance of Manganese]] results in decreased expression of GALT mRNA (PMID 39836092)
- Adenosine Diphosphate inhibits the reaction [[GAPDH protein co-treated with NAD co-treated with Glyceraldehyde 3-Phosphate co-treated with Glutathione] results in increased reduction of sodium arsenite analog] (PMID 15788719)
- Adenosine Triphosphate inhibits the reaction [[GAPDH protein co-treated with NAD co-treated with Glyceraldehyde 3-Phosphate co-treated with Glutathione] results in increased reduction of sodium arsenite analog] (PMID 15788719)
- [GAPDH protein co-treated with NAD co-treated with Glyceraldehyde 3-Phosphate co-treated with Glutathione] results in increased reduction of sodium arsenite analog (PMID 15788719)
- NAD analog inhibits the reaction [[GAPDH protein co-treated with NAD co-treated with Glyceraldehyde 3-Phosphate co-treated with Glutathione] results in increased reduction of sodium arsenite analog] (PMID 15788719)
- NADP inhibits the reaction [[GAPDH protein co-treated with NAD co-treated with Glyceraldehyde 3-Phosphate co-treated with Glutathione] results in increased reduction of sodium arsenite analog] (PMID 15788719)
- [[sodium arsenite results in increased abundance of Arsenic] co-treated with [manganese chloride results in increased abundance of Manganese]] results in increased expression of GAR1 mRNA (PMID 39836092)
- [sodium arsenite results in increased abundance of Arsenic] which results in increased expression of GAR1 mRNA (PMID 39836092)
- [[sodium arsenite results in increased abundance of Arsenic] co-treated with [manganese chloride results in increased abundance of Manganese]] results in decreased expression of GAS7 mRNA (PMID 39836092)
- [sodium arsenite results in increased abundance of Arsenic] which results in decreased expression of GAS7 mRNA (PMID 39836092)
- [sodium arsenite co-treated with monoisoamyl-2,3-dimercaptosuccinate] results in decreased expression of GATA2 mRNA (PMID 19615344)
- [sodium arsenite co-treated with monoisoamyl-2,3-dimercaptosuccinate] results in decreased expression of GATA4 mRNA (PMID 19615344)
- sodium arsenite results in decreased expression of and affects the splicing of GATA4 mRNA (PMID 25879800)
- [sodium arsenite co-treated with Cadmium Chloride co-treated with chromic oxide co-treated with chromous chloride co-treated with lead acetate] results in decreased expression of GATA6 mRNA (PMID 12634122)
- [sodium arsenite results in increased abundance of Arsenic] which results in increased expression of GATA6 mRNA (PMID 39836092)
- [[sodium arsenite results in increased abundance of Arsenic] co-treated with [manganese chloride results in increased abundance of Manganese]] results in increased expression of GATB mRNA (PMID 39836092)
- [sodium arsenite results in increased abundance of Arsenic] which results in increased expression of GATB mRNA (PMID 39836092)
- [sodium arsenite results in increased abundance of Arsenic] which results in decreased expression of GATD1 mRNA (PMID 39836092)
- [sodium arsenite results in increased abundance of Arsenic] which results in decreased expression of GATD3 mRNA (PMID 39836092)
- [[sodium arsenite results in increased abundance of Arsenic] co-treated with [manganese chloride results in increased abundance of Manganese]] results in increased expression of GBE1 mRNA (PMID 39836092)
- [sodium arsenite results in increased abundance of Arsenic] which results in increased expression of GBE1 mRNA (PMID 39836092)
- [sodium arsenite results in increased abundance of Arsenic] which results in decreased expression of GBF1 mRNA (PMID 39836092)
- [sodium arsenite results in increased abundance of Arsenic] which results in increased expression of GCA mRNA (PMID 39836092)
- [[sodium arsenite results in increased abundance of Arsenic] co-treated with [manganese chloride results in increased abundance of Manganese]] results in increased expression of GCFC2 mRNA (PMID 39836092)
- [sodium arsenite results in increased abundance of Arsenic] which results in increased expression of GCFC2 mRNA (PMID 39836092)
- 2-(2-amino-3-methoxyphenyl)-4H-1-benzopyran-4-one inhibits the reaction [sodium arsenite results in increased expression of GCLC protein] (PMID 25201354)
- 3-(4-methylphenylsulfonyl)-2-propenenitrile inhibits the reaction [sodium arsenite results in decreased expression of GCLC mRNA] (PMID 35298964)
- Buthionine Sulfoximine promotes the reaction [sodium arsenite results in decreased expression of GCLC protein] (PMID 35298964)
- MIR21 affects the reaction [sodium arsenite results in decreased expression of GCLC mRNA] (PMID 35298964)
- MIR21 affects the reaction [sodium arsenite results in decreased expression of GCLC protein] (PMID 35298964)
- NFE2L1 protein affects the reaction [sodium arsenite results in increased expression of GCLC mRNA] (PMID 20805060)
- NFE2L2 protein promotes the reaction [sodium arsenite results in increased expression of GCLC mRNA] (PMID 28125038, 30186748)
- PRMT1 mutant form promotes the reaction [sodium arsenite results in increased expression of GCLC mRNA] (PMID 23699174)
- SB 203580 inhibits the reaction [sodium arsenite results in increased expression of GCLC protein] (PMID 25201354)
- sodium arsenite inhibits the reaction [3-(4-methylphenylsulfonyl)-2-propenenitrile results in increased expression of GCLC protein] (PMID 35298964)
- sodium arsenite results in decreased expression of and results in decreased activity of GCLC protein (PMID 35298964)
- [sodium arsenite results in increased abundance of Arsenic] inhibits the reaction [NFE2L1 protein alternative form results in decreased expression of GCLC mRNA] (PMID 32188015)
- [sodium arsenite results in increased abundance of Arsenic] which results in increased expression of GCLC mRNA (PMID 33434570, 39836092)
- [sodium arsenite results in increased abundance of Arsenic] which results in increased expression of GCLC protein (PMID 32188015, 33434570)
- [sodium arsenite results in increased abundance of arsenite] which results in increased expression of GCLC mRNA (PMID 32076005)
- SQSTM1 protein promotes the reaction [sodium arsenite results in increased expression of GCLC mRNA] (PMID 28125038)
- NFE2L1 protein affects the reaction [sodium arsenite results in increased expression of GCLM mRNA] (PMID 20805060)
- [sodium arsenite co-treated with Tretinoin] results in decreased expression of GCLM protein (PMID 39571964)
- [[sodium arsenite results in increased abundance of Arsenic] co-treated with [manganese chloride results in increased abundance of Manganese]] results in increased expression of GCLM mRNA (PMID 39836092)
- [sodium arsenite results in increased abundance of Arsenic] which results in increased expression of GCLM mRNA (PMID 33434570, 39836092)
- [sodium arsenite results in increased abundance of Arsenic] which results in increased expression of GCLM protein (PMID 32188015, 33434570)
- [sodium arsenite results in increased abundance of arsenite] which results in increased expression of GCLM mRNA (PMID 31272005, 32076005)
- [[sodium arsenite results in increased abundance of Arsenic] co-treated with [manganese chloride results in increased abundance of Manganese]] results in increased expression of GCNT2 mRNA (PMID 39836092)
- [sodium arsenite results in increased abundance of Arsenic] which results in increased expression of GCNT2 mRNA (PMID 39836092)
- [sodium arsenite results in increased abundance of Arsenic] which results in increased expression of GCSH mRNA (PMID 39836092)
- Acetylcysteine inhibits the reaction [sodium arsenite results in decreased expression of GDF1 protein] (PMID 33360347)
- Folic Acid inhibits the reaction [sodium arsenite results in decreased expression of GDF1 mRNA] (PMID 26537450)
- Folic Acid inhibits the reaction [sodium arsenite results in decreased expression of GDF1 protein] (PMID 26537450, 33360347)
- SHC1 protein affects the reaction [sodium arsenite results in decreased expression of GDF1 protein] (PMID 26537450)
- SHC1 protein inhibits the reaction [sodium arsenite results in decreased expression of GDF1 protein] (PMID 33360347)
- SIRT1 protein inhibits the reaction [sodium arsenite results in decreased expression of GDF1 protein] (PMID 33360347)
- sodium arsenite inhibits the reaction [SP1 protein binds to GDF1 promoter] (PMID 33360347)
- SP1 protein affects the reaction [sodium arsenite results in decreased expression of GDF1 protein] (PMID 33360347)
- [sodium arsenite affects the acetylation of H3-4 protein] which affects the methylation of GDF15 promoter (PMID 18448484)
- [sodium arsenite co-treated with Cadmium Chloride co-treated with chromic oxide co-treated with chromous chloride co-treated with lead acetate] results in decreased expression of GDF15 mRNA (PMID 12634122)
- [sodium arsenite co-treated with Tretinoin] results in increased expression of GDI1 protein (PMID 39571964)
- [[sodium arsenite results in increased abundance of Arsenic] co-treated with [manganese chloride results in increased abundance of Manganese]] results in decreased expression of GDPGP1 mRNA (PMID 39836092)
- [sodium arsenite results in increased abundance of Arsenic] which results in decreased expression of GDPGP1 mRNA (PMID 39836092)
- sodium arsenite results in decreased expression of and results in increased activity of GEMIN5 protein (PMID 30528433)
- [[sodium arsenite results in increased abundance of Arsenic] co-treated with [manganese chloride results in increased abundance of Manganese]] results in increased expression of GEMIN5 mRNA (PMID 39836092)
- [sodium arsenite results in increased abundance of Arsenic] which results in increased expression of GEMIN5 mRNA (PMID 39836092)
- [[sodium arsenite results in increased abundance of Arsenic] co-treated with [manganese chloride results in increased abundance of Manganese]] results in increased expression of GEMIN6 mRNA (PMID 39836092)
- [sodium arsenite results in increased abundance of Arsenic] which results in increased expression of GEMIN6 mRNA (PMID 39836092)
- [[sodium arsenite results in increased abundance of Arsenic] co-treated with [manganese chloride results in increased abundance of Manganese]] results in decreased expression of GET4 mRNA (PMID 39836092)
- [sodium arsenite co-treated with Tretinoin] results in decreased expression of GFER protein (PMID 39571964)
- [sodium arsenite results in increased abundance of Arsenic] which results in increased expression of GFI1 mRNA (PMID 39836092)
- [[sodium arsenite results in increased abundance of Arsenic] co-treated with [manganese chloride results in increased abundance of Manganese]] results in increased expression of GFM2 mRNA (PMID 39836092)
- [sodium arsenite results in increased abundance of Arsenic] which results in increased expression of GFM2 mRNA (PMID 39836092)
- [[sodium arsenite results in increased abundance of Arsenic] co-treated with [manganese chloride results in increased abundance of Manganese]] results in increased expression of GFOD2 mRNA (PMID 39836092)
- [[sodium arsenite results in increased abundance of Arsenic] co-treated with [manganese chloride results in increased abundance of Manganese]] results in decreased expression of GFOD3P mRNA (PMID 39836092)
- [[sodium arsenite results in increased abundance of Arsenic] co-treated with [manganese chloride results in increased abundance of Manganese]] results in increased expression of GFPT2 mRNA (PMID 39836092)
- [sodium arsenite results in increased abundance of Arsenic] which results in decreased expression of GFUS mRNA (PMID 39836092)
- [sodium arsenite affects the acetylation of H3-4 protein] which affects the methylation of GGA3 promoter (PMID 18448484)
- [sodium arsenite results in increased abundance of Arsenic] which results in increased expression of GGCX mRNA (PMID 39836092)
- [sodium arsenite results in increased abundance of Arsenic] which results in decreased expression of GGPS1 mRNA (PMID 39836092)
- [sodium arsenite results in increased abundance of arsenite] which results in increased expression of GGT1 mRNA (PMID 32076005)
- [[sodium arsenite results in increased abundance of Arsenic] co-treated with [manganese chloride results in increased abundance of Manganese]] results in increased expression of GHITM mRNA (PMID 39836092)
- [sodium arsenite results in increased abundance of Arsenic] which results in increased expression of GHITM mRNA (PMID 39836092)
- [[sodium arsenite results in increased abundance of Arsenic] co-treated with [manganese chloride results in increased abundance of Manganese]] results in decreased expression of GID8 mRNA (PMID 39836092)
- [sodium arsenite results in increased abundance of Arsenic] which results in decreased expression of GIT1 mRNA (PMID 39836092)
